Regulator: Deltorphin B
Type: chemical
Organism: Homo sapiens
Identifier: CHEBI:81498

Targets:
1. Deltorphin B (chemical) up-regulates the activity of OPRD1 by chemical activation. PMID 9686407